Target: AKR1B10
Organism: Homo sapiens
Identifier: O60218
Protein name: Aldo-keto reductase family 1 member B10

Regulation collected from pathway and interaction resources:
Signalling regulators without a cited paper, each activates AKR1B10: HERPUD1, HERPUD2 [Wang]
FOSB+JUN complex induces transcription of AKR1B10 [ExTRI, NTNU.Curated; PMID 19236911, 22329800]
FOSB+JUNB complex induces transcription of AKR1B10 [ExTRI, NTNU.Curated; PMID 19236911, 22329800]
FOSB+JUND complex induces transcription of AKR1B10 [ExTRI, NTNU.Curated; PMID 19236911, 22329800]
FOSL1+JUN complex induces transcription of AKR1B10 [ExTRI, NTNU.Curated; PMID 19236911, 22329800]
FOSL1+JUNB complex induces transcription of AKR1B10 [ExTRI, NTNU.Curated; PMID 19236911, 22329800]
FOSL1+JUND complex induces transcription of AKR1B10 [ExTRI, NTNU.Curated; PMID 19236911, 22329800]
FOSL2+JUN complex induces transcription of AKR1B10 [ExTRI, NTNU.Curated; PMID 19236911, 22329800]
FOSL2+JUNB complex induces transcription of AKR1B10 [ExTRI, NTNU.Curated; PMID 19236911, 22329800]
FOSL2+JUND complex induces transcription of AKR1B10 [ExTRI, NTNU.Curated; PMID 19236911, 22329800]
FOS+JUN complex induces transcription of AKR1B10 [ExTRI, NTNU.Curated; PMID 19236911, 22329800]
FOS+JUNB complex induces transcription of AKR1B10 [ExTRI, NTNU.Curated; PMID 19236911, 22329800]
FOS+JUND complex induces transcription of AKR1B10 [ExTRI, NTNU.Curated; PMID 19236911, 22329800]
JUN complex induces transcription of AKR1B10 [ExTRI, NTNU.Curated; PMID 19236911, 22329800]
JUN (Transcription factor Jun) induces transcription of AKR1B10 [NTNU.Curated; PMID 19236911, 22329800]
JUNB complex induces transcription of AKR1B10 [ExTRI, NTNU.Curated; PMID 19236911, 22329800]
JUNB+JUND complex induces transcription of AKR1B10 [ExTRI, NTNU.Curated; PMID 19236911, 22329800]
JUND complex induces transcription of AKR1B10 [ExTRI, NTNU.Curated; PMID 19236911, 22329800]
JUN+JUNB complex induces transcription of AKR1B10 [ExTRI, NTNU.Curated; PMID 19236911, 22329800]
JUN+JUND complex induces transcription of AKR1B10 [ExTRI, NTNU.Curated; PMID 19236911, 22329800]
AR (Androgen receptor) regulates transcription of AKR1B10 [HTRIdb; PMID 20610535]
CEBPG (CCAAT/enhancer-binding protein gamma) induces transcription of AKR1B10 [ExTRI, NTNU.Curated; PMID 19236911]
ETS1 (Protein C-ets-1) induces transcription of AKR1B10 [ExTRI, NTNU.Curated; PMID 19236911]
NFE2L2 (Nuclear factor erythroid 2-related factor 2) induces transcription of AKR1B10 [ExTRI, NTNU.Curated; PMID 21277289]
NR5A1 (Steroidogenic factor 1) induces transcription of AKR1B10 [ExTRI, NTNU.Curated; PMID 11145742]
SP1 (Transcription factor Sp1) induces transcription of AKR1B10 [ExTRI, NTNU.Curated; PMID 11145742]
TP53 (Cellular tumor antigen p53) induces transcription of AKR1B10 [ExTRI, NTNU.Curated; PMID 19236911]

Intercellular roles and location: ecm, intracellular, secreted